(R)-mevalonate biosynthesis in Thermococcus gammatolerans (strain DSM 15229 / JCM 11827 / EJ3)

Class: Metabolic intermediate biosynthesis

Sub-pathway: (R)-mevalonate from acetyl-CoA
Step 2 of 3: Hydroxymethylglutaryl-CoA synthase, gene TGAM_0461, UniProt C5A401, EC 2.3.3.10
  acetoacetyl-CoA + acetyl-CoA + H2O => (3S)-3-hydroxy-3-methylglutaryl-CoA + CoA + H(+) [RHEA:10188]
  Function: Catalyzes the condensation of acetyl-CoA with acetoacetyl-CoA to form 3-hydroxy-3-methylglutaryl-CoA (HMG-CoA). Functions in the mevalonate (MVA) pathway leading to isopentenyl diphosphate (IPP), a key precursor for the biosynthesis of isoprenoid compounds that are building blocks of archaeal membrane lipids.
  Evidence for the pathway: by sequence model
